(O16 antigen)x2 undecaprenyl diphosphate (cpd15516) in ModelSEED biochemistry

formula C123H200N2O57P2, charge -2, mass 2678.0; SMILES CC(=O)N[C@H]1[C@@H](OP(=O)([O-])OP(=O)([O-])OC/C=C(\C)CC/C=C(/C)CC/C=C(/C)CC/C=C(/C)CC/C=C(/C)CC/C=C(/C)CC/C=C(/C)CC/C=C(/C)CC/C=C(\C)CC/C=C(\C)CCC=C(C)C)O[C@H](CO[C@H]2O[C@H](CO)[C@@H](O)[C@H](O)[C@H]2O)[C@@H](O)[C@@H]1O[C@@H]1O[C@@H](C)[C@H](O)[C@@H](O[C@H]2O[C@H](CO[C@@H]3O[C@@H]([C@H](O)CO)[C@H](O)[C@H]3O[C@H]3O[C@H](CO[C@H]4O[C@H](CO)[C@@H](O)[C@H](O)[C@H]4O)[C@@H](O)[C@H](O[C@@H]4O[C@@H](C)[C@H](O)[C@@H](O[C@H]5O[C@H](CO[C@@H]6O[C@@H]([C@H](O)CO)[C@H](O)[C@H]6O)[C@@H](O)[C@H](O)[C@H]5O)[C@H]4OC(C)=O)[C@H]3NC(C)=O)[C@@H](O)[C@H](O)[C@H]2O)[C@H]1OC(C)=O; InChIKey JLHGQTKMJCQGJD-YBCKUOELSA-L

Synonyms: (O16 antigen)2-undecaprenyl diphosphate

MetaCyc CPD0-2268; BiGG o16a2und

Formed in:
- 2 O16 antigen undecaprenyl diphosphate <=> H+ + Bactoprenyl diphosphate + (O16 antigen)x2 undecaprenyl diphosphate (rxn09022)
Consumed in:
- (O16 antigen)x2 undecaprenyl diphosphate + O16 antigen undecaprenyl diphosphate <=> H+ + Bactoprenyl diphosphate + (O16 antigen)x3 undecaprenyl diphosphate (rxn09023)